Pathway figure: Predictive Immunohistochemical Markers Related to Drug Selection for Patients Treated with Sunitinib or Sorafenib for Metastatic Renal Cell Cancer
Paper: Predictive Immunohistochemical Markers Related to Drug Selection for Patients Treated with Sunitinib or Sorafenib for Metastatic Renal Cell Cancer. Xin Ma, et al. Sci Rep. 2016;6:30886. PMC4973254, Figure 5
Candidate Homo sapiens genes, from OCR of the figure and alias matching: VHL, PTEN, RET

Caption: (A) Tyrosine kinase receptors involved in angiogenesis and lymphangiogenesis targeted by VEGF signalling pathway inhibitors. Multiple cellular subtypes, including endothelial cells, pericytes, tumour cells, fibroblasts and endothelial progenitor cells, are implicated in tumour angiogenesis. Signalling through vascular endothelial growth factor receptors and platelet-derived growth factor receptors leads to endothelial cell growth, migration and survival. Tumour lymphangiogenesis is mainly driven through VEGFC/VEGFR3 and PDGF/PDGFR signalling in lymphatic endothelial cells. (B) Biologic pathways and markers in renal cell carcinoma: AKT/PKB = akt/protein kinase B (gene); ERK = extracellular signal-regulated kinase; GF = growth factor; GFR = growth factor receptor; MEK = methyl ethyl ketone.
